Illustration of the principle of blocking the HER2 signaling pathway via HER2‐glycan‐imprinted nanoparticles
Molecularly Imprinted Polymer Nanoparticles: An Emerging Versatile Platform for Cancer Therapy. Shuxin Xu, et al. Angew Chem Int Ed Engl. 2021 Feb 19;60(8):3858-3869. PMC7894159, F6

Illustration of the principle of blocking the HER2 signaling pathway via HER2‐glycan‐imprinted nanoparticles. Reprinted with permission. Copyright 2019, Wiley‐VCH.

Possible Mus musculus genes, matched automatically to the figure's text: ras, Apk, Nps
